MNXR95921: Fatty acid transport via diffusion

Reaction: eicosanoate (MNXM2976) [side 1] = eicosanoate (MNXM2976) [side 2]
Mass and charge balanced. Transport between compartments.
Compounds:
- eicosanoate (MNXM2976; chebi:32360), C20H39O2, charge -1, SMILES CCCCCCCCCCCCCCCCCCCC(=O)[O-]

The same reaction in each source database:
- BiGG ARACHt (Fatty acid transport via diffusion): Arachidic acid [cytosol] = Arachidic acid [extracellular]
- BiGG EX_arach_e (Arachidic acid exchange): Arachidic acid [model boundary] = Arachidic acid [extracellular]
- ModelSEED rxn39012 (TRANS-RXNAVI-26408.ce.brachyexp.ARACHIDIC_ACID_ARACHIDIC_ACID): Arachidic acid [outside] = Arachidic acid [inside]
- VMH ARACHt: arachidate [extracellular] => arachidate [cytosol]
- VMH HMR_9772: arachidate [lysosome] => arachidate [cytosol]
